SBML model, repository nick0413/Sociofisica: Complement cascade (part 2 of 6)

Publication: PMID 11213801, PMID 15476920, PMID 14698228, PMID 11044372, PMID 3052276
Annotated as: Reactome R-HSA-166658, GO:0006956

In the complement cascade, a panel of soluble molecules rapidly and effectively senses a danger or damage and triggers reactions to provide a response that discriminates among foreign intruders, cellular debris, healthy and altered host cells (Ricklin D et al. 2010). Complement proteins circulate in the blood stream in functionally inactive states. When triggered the complement cascade generates enzymatically active molecules (such as C3/C5 convertases) and biological effectors: opsonins (C3b, C3d and C4b), anaphylatoxins (C3a and C5a), and C5b, which initiates assembly of the lytic membrane attack complex (MAC). Three branches lead to complement activation: the classical, lectin and alternative pathways (Kang YH et al. 2009; Ricklin D et al. 2010). The classical pathway is initiated by C1 complex binding to immune complexes, pentraxins or other targets such as apoptotic cells leading to cleavage of C4 and C2 components and formation of the classical C3 convertase, C4bC2a. The lectin pathway is activated by binding of mannan-binding lectin (MBL) to repetitive carbohydrate residues, or by binding of ficolins to carbohydrate or acetylated groups on target surfaces. MBL and ficolins interact with MBL-associated serine proteases (MASP) leading to cleavage of C4 and C2 and formation of the classical C3 convertase, C4bC2a. The alternative pathway is spontaneously activated by the hydrolysis of the internal thioester group of C3 to give C3(H2O). Alternative pathway activation involves interaction of C3(H2O) and/or previously generated C3b with factor B, which is cleaved by factor D to generate the alternative C3 convertases C3(H2O)Bb and/or C3bBb. All three pathways merge at the proteolytic cleavage of component C3 by C3 convertases to form opsonin C3b and anaphylatoxin C3a. C3b covalently binds to glycoproteins scattered across the target cell surface. This is followed by an amplification reaction that generates additional C3 convertases and deposits more C3b at the local site. C3b can also bind to C3 convertases switching them to C5 convertases, which mediate C5 cleavage leading to MAC formation. Thus, the activation of the complement system leads to several important outcomes: opsonization of target cells to enhance phagocytosis, lysis of target cells via membrane attack complex (MAC) assembly on the cell surface, production of anaphylatoxins C3a/C5a involved in the host inflammatory response, C5a-mediated leukocyte chemotaxis, and clearance of antibody-antigen complexes. The complement system is able to distinguish between pathological and physiological challenges, i.e. the outcomes of complement activation are predetermined by the trigger and are tightly tuned by a combination of initiation events with several regulatory mechanisms. These regulatory mechanisms use soluble (e.g., C4BP, CFI and CFH) and membrane-bound regulators (e.g., CR1, CD46(MCP), CD55(DAF) and CD59) and are coordinated by complement receptors such as CR1, CR2, etc. In response to microbial infection complement activation results in flagging microorganisms with opsonins for facilitated phagocytosis, formation of MAC on cells such as Gram-negative bacteria leading to cell lysis, and release of C3a and C5a to stimulate downstream immune responses and to attract leukocytes. Most pathogens can be eliminated by these complement-mediated host responses, though some pathogenic microorganisms have developed ways of avoiding complement recognition or blocking host complement attack resulting in greater virulence (Lambris JD et al. 2008; Serruto D et al. 2010). All three complement pathways (classical, lectin and alternative) have been implicated in clearance of dying cells (Mevorach D et al. 1998; Ogden CA et al. 2001; Gullstrand B et al.2009; Kemper C et al. 2008). Altered surfaces of apoptotic cells are recognized by complement proteins leading to opsonization and subsequent phagocytosis. In contrast to pathogens, apoptotic cells are believed to induce only a limited complement activation by allowing opsonization of altered surfaces but restricting the terminal pathway of MAC formation (Gershov D et al. 2000; Braunschweig A and Jozsi M 2011). Thus, opsonization facilitates clearance of dying cells and cell debris without triggering danger signals and further inflammatory responses (Fraser DA et al. 2007, 2009; Benoit ME et al. 2012). C1q-mediated complement activation by apoptotic cells has been shown in a variety of human cells: keratinocytes, human umbilical vein endothelial cells (HUVEC), Jurkat T lymphoblastoid cells, lung adenocarcinoma cells (Korb LC and Ahearn JM 1997; Mold C and Morris CA 2001; Navratil JS et al. 2001; Nauta AJ et al. 2004). In addition to C1q the opsonization of apoptotic Jurkat T cells with MBL also facilitated clearance of these cells by both dendritic cells (DC) and macrophages (Nauta AJ et al. 2004). Also C3b, iC3b and C4b deposition on apoptotic cells as a consequence of activation of the complement cascade may promote complement-mediated phagocytosis. C1q, MBL and cleavage fragments of C3/C4 can bind to several receptors expressed on macrophages (e.g. cC1qR (calreticulin), CR1, CR3, CR4) suggesting a potential clearance mechanism through this interaction (Mevorach D et al. 1998; Ogden CA et al. 2001). Apoptosis is also associated with an altered expression of complement regulators on the surface of apoptotic cells. CD46 (MCP) bound to the plasma membrane of a healthy cell protects it from complement-mediated attack by preventing deposition of C3b and C4b, and reduced expression of CD46 on dying cells may lead to enhanced opsonization (Elward K et al. 2005). Upregulation of CD55 (DAF) and CD59 on apoptotic cell surfaces may protect damaged cells against complement mediated lysis (Pedersen ED et al. 2007; Iborra A et al. 2003; Hensel F et al. 2001). In addition, fluid-phase complement regulators such as C4BP, CFH may also inhibit lysis of apoptotic cells by limiting complement activation (Trouw LA et al 2007; Braunschweig A and Jozsi M. 2011). Complement facilitates the clearance of immune complexes (IC) from the circulation (Chevalier J and Kazatchkine MD 1989; Nielsen CH et al. 1997). Erythrocytes bear clusters of complement receptor 1 (CR1 or CD35), which serves as an immune adherence receptor for C3 and/or C4 fragments deposited on IC that are shuttled to liver and spleen, where IC are transferred and processed by tissue macrophages through an Fc receptor-mediated process. Complement proteins are always present in the blood and a small percentage spontaneously activate. Inappropriate activation leads to host cell damage, so on healthy human cells any complement activation or amplification is strictly regulated by surface-bound regulators that accelerate decay of the convertases (CR1, CD55), act as a cofactor for the factor I (CFI)-mediated degradation of C3b and C4b (CR1, CD46), or prevent the formation of MAC (CD59). Soluble regulators such as C4BP, CFH and FHL1 recognize self surface pattern-like glycosaminoglycans and further impair activation. Complement components interact with other biological systems. Upon microbial infection complement acts in cooperation with Toll-like receptors (TLRs) to amplify innate host defense. Anaphylatoxin C5a binds C5a receptor (C5aR) resulting in a synergistic enhancement of the TLR and C5aR-mediated proinflammatory cytokine response to infection. This interplay is negatively modulated by co-ligation of TLR and the second C5a receptor, C5L2, suggesting the existence of complex immunomodulatory interactions (Kohl J 2006; Hajishengallis G and Lambris JD 2010). In addition to C5aR and C5L2, complement receptor 3 (CR3) facilitates TLR2 or TLR4 signaling pathways by promoting a recruitment of their sorting adaptor TIRAP (MAL) to the receptor complex (van Bruggen R et al. 2007; Kagan JC and Medzhitov R 2006). Complement may activate platelets or facilitate biochemical and morphological changes in the endothelium potentiating coagulation and contributing to homeostasis in response to injury (Oikonomopoulou K et al. 2012). The interplay of complement and coagulation also involves cleavage of C3 and C5 convertases by coagulation proteases, generating biologically active anaphylatoxins (Amara U et al. 2010). Complement is believed to link the innate response to both humoral and cell-mediated immunity (Toapanta FR and Ross TM 2006; Mongini PK et al. 1997). The majority of published data is based on experiments using mouse as a model organism. Further characterization of the influence of complement on B or T cell activation is required for the human system, since differences between murine models and the human system are not yet fully determined. Complement is also involved in regulation of mobilization and homing of hematopoietic stem/progenitor cells (HSPCs) from bone marrow to the circulation and peripheral tissue in order to accommodate blood cell replenishment (Reca R et al. 2006). Thus, the complement syst

- Antigen:IgG:C1Q:2xActivated C1R:2xActivated C1S [plasma membrane]: symbol species_8959916; Reactome R-HSA-8959916; Reactome R-MMU-8959916; Reactome R-RNO-8959916; Reactome R-CFA-8959916; Reactome R-BTA-8959916; Reactome R-SSC-8959916; Reactome R-DRE-8959916; Reactome R-XTR-8959916. Derived from a Reactome Complex. Here is Reactomes nested structure for this complex: (2xA0A0C4DH73, 2xP04433, 2xP06312, 2xP01860, 2xP01742, 2xQ5NV83, 2xA0M8Q6, 2xP01780, 2xP01593, 2xP01768, 2xP01717, 2xQ5NV84, 2xP01861, 2xA2KUC3, 2xP01714, 4xP23083, 2xQ5NV61, 2xP01817, 2xP01772, 2xA0A075B6P5, 2xA2NXD2, 2xP04211, 2xP0CF74, 6xP02747, 2xP01767, 6xP02746, 2xP01602, 2xQ5NV79, 4xP09871, 2xQ5NV86, 2xP01611, 2xQ5NV92, 2xP06310, 2xQ5NV69, 2xP04432, 2xP01743, 2xQ5NV87, 2xQ5NV66, 2xP01709, 2xQ5NV89, 2xP01599, 2xP01721, 2xA0A075B6S6, 2xA2NJV5, 2xP01859, 2xP01762, 2xP01824, 2xP01615, 2xP01614, 2xP01834, 2
- Cell surface:CFH, CFHR3:C3bBb [plasma membrane]: symbol species_977373; Reactome R-HSA-977373; Reactome R-MMU-977373; Reactome R-CFA-977373; Reactome R-BTA-977373; Reactome R-SSC-977373; Reactome R-DRE-977373; Reactome R-XTR-977373. Derived from a Reactome Complex. Here is Reactomes nested structure for this complex: (2xP01024, Q02985, P08603, P00751). Reactome uses a nested structure for complexes, which cannot be fully represented in SBML Level 3 Version 1 core
- CR1:iC3b [plasma membrane]: symbol species_3266508; Reactome R-HSA-3266508; Reactome R-MMU-3266508; Reactome R-RNO-3266508; Reactome R-CFA-3266508; Reactome R-SSC-3266508; Reactome R-DRE-3266508; Reactome R-XTR-3266508; Reactome R-GGA-3266508. Derived from a Reactome Complex. Here is Reactomes nested structure for this complex: (3xP01024, P17927). Reactome uses a nested structure for complexes, which cannot be fully represented in SBML Level 3 Version 1 core
- C-reactive protein pentamer:phosphocholine:C1Q [extracellular region]: symbol species_976769; Reactome R-HSA-976769; CHEBI:36700; CHEBI:29108; Reactome R-MMU-976769; Reactome R-RNO-976769; Reactome R-CFA-976769; Reactome R-BTA-976769; Reactome R-SSC-976769. Derived from a Reactome Complex. Here is Reactomes nested structure for this complex: (5x36700, 5xP02741, 6xP02745, 6xP02747, 6xP02746, 10x29108). Reactome uses a nested structure for complexes, which cannot be fully represented in SBML Level 3 Version 1 core
- CFI(340-583) [extracellular region]: symbol species_976750; Reactome R-HSA-976750; Reactome R-MMU-976750; Reactome R-RNO-976750; Reactome R-CFA-976750; Reactome R-BTA-976750; Reactome R-SSC-976750; Reactome R-DRE-976750; Reactome R-XTR-976750. Derived from a Reactome EntityWithAccessionedSequence. This is a protein
- C3b:Bb:C3b:Properdin  [plasma membrane]: symbol species_174554; Reactome R-HSA-174554; Reactome R-MMU-174554; Reactome R-CFA-174554; Reactome R-BTA-174554; Reactome R-SSC-174554; Reactome R-DRE-174554; Reactome R-XTR-174554. Derived from a Reactome Complex. Here is Reactomes nested structure for this complex: (4xP01024, P27918, P00751). Reactome uses a nested structure for complexes, which cannot be fully represented in SBML Level 3 Version 1 core
- CLU [extracellular region]: symbol species_6810665; Reactome R-HSA-6810665; Reactome R-MMU-6810665; Reactome R-RNO-6810665; Reactome R-CFA-6810665; Reactome R-BTA-6810665; Reactome R-SSC-6810665; Reactome R-DRE-6810665; Reactome R-XTR-6810665. Derived from a Reactome Complex. Here is Reactomes nested structure for this complex: (2xP10909). Reactome uses a nested structure for complexes, which cannot be fully represented in SBML Level 3 Version 1 core
- CFH:Host cell surface [plasma membrane]: symbol species_1006173; Reactome R-HSA-1006173; CHEBI:24505; CHEBI:28879; Reactome R-MMU-1006173; Reactome R-RNO-1006173; Reactome R-CFA-1006173; Reactome R-BTA-1006173; Reactome R-SSC-1006173. Derived from a Reactome Complex. Here is Reactomes nested structure for this complex: (24505, P08603, 28879). Reactome uses a nested structure for complexes, which cannot be fully represented in SBML Level 3 Version 1 core
- FCN3 ligands [plasma membrane]: symbol species_2855098; Reactome R-ALL-2855098; CHEBI:28009; CHEBI:28847. Derived from a Reactome DefinedSet. This is a list of alternative entities, any of which can perform the given function
- CD46, CR1:C4b:C3b complexes [plasma membrane]: symbol species_981661; Reactome R-HSA-981661; Reactome R-MMU-981661; Reactome R-RNO-981661; Reactome R-CFA-981661; Reactome R-BTA-981661; Reactome R-SSC-981661; Reactome R-DRE-981661; Reactome R-XTR-981661. Derived from a Reactome DefinedSet. This is a list of alternative entities, any of which can perform the given function
- MBL2 dodecamer:MASP1 dimer:MASP2-1 dimer:Bacterial mannose surface pattern:4xCa2+ [plasma membrane]: symbol species_166719; Reactome R-HSA-166719; CHEBI:29108; Reactome R-MMU-166719; Reactome R-RNO-166719; Reactome R-BTA-166719; Reactome R-SSC-166719; Reactome R-DRE-166719; Reactome R-XTR-166719. Derived from a Reactome Complex. Here is Reactomes nested structure for this complex: (12xP11226, 2xO00187, 2xP48740, 4x29108). Reactome uses a nested structure for complexes, which cannot be fully represented in SBML Level 3 Version 1 core
- C4d [plasma membrane]: symbol species_981702; Reactome R-HSA-981702; Reactome R-MMU-981723; Reactome R-RNO-981723-3; Reactome R-CFA-981723; Reactome R-BTA-981702; Reactome R-SSC-981723; Reactome R-DRE-981702; Reactome R-XTR-981723. Derived from a Reactome DefinedSet. This is a list of alternative entities, any of which can perform the given function
- Cell surface:C3b:CFB [plasma membrane]: symbol species_173737; Reactome R-HSA-173737; Reactome R-MMU-173737; Reactome R-CFA-173737; Reactome R-BTA-173737; Reactome R-SSC-173737; Reactome R-DRE-173737; Reactome R-XTR-173737. Derived from a Reactome Complex. Here is Reactomes nested structure for this complex: (2xP01024, P00751). Reactome uses a nested structure for complexes, which cannot be fully represented in SBML Level 3 Version 1 core
- C4b [extracellular region]: symbol species_981700; Reactome R-HSA-981700; Reactome R-MMU-981643; Reactome R-RNO-981643; Reactome R-CFA-981643; Reactome R-BTA-981700; Reactome R-SSC-981643; Reactome R-DRE-981700; Reactome R-XTR-981643. Derived from a Reactome DefinedSet. This is a list of alternative entities, any of which can perform the given function
- Antigen:IgG:C1Q:2x Activated C1R:2x Activated C1S [plasma membrane]: symbol species_173618; Reactome R-HSA-173618; Reactome R-MMU-173618; Reactome R-RNO-173618; Reactome R-CFA-173618; Reactome R-BTA-173618; Reactome R-SSC-173618; Reactome R-DRE-173618; Reactome R-XTR-173618. Derived from a Reactome Complex. Here is Reactomes nested structure for this complex: (2xA0A0C4DH73, 2xP04433, 2xP06312, 2xP01860, 2xP01742, 2xQ5NV83, 2xA0M8Q6, 2xP01780, 2xP01593, 2xP01768, 2xP01717, 2xQ5NV84, 2xP01861, 2xA2KUC3, 2xP01714, 4xP23083, 2xQ5NV61, 2xP01817, 2xP01772, 2xA0A075B6P5, 2xA2NXD2, 2xP04211, 2xP0CF74, 6xP02747, 2xP01767, 6xP02746, 2xP01602, 2xQ5NV79, 4xP09871, 2xQ5NV86, 2xP01611, 2xQ5NV92, 2xP06310, 2xQ5NV69, 2xP04432, 2xP01743, 2xQ5NV87, 2xQ5NV66, 2xP01709, 2xQ5NV89, 2xP01599, 2xP01721, 2xA0A075B6S6, 2xA2NJV5, 2xP01859, 2xP01762, 2xP01824, 2xP01615, 2xP01614, 2xP01834, 2
- CD55:C3b [plasma membrane]: symbol species_981684; Reactome R-HSA-981684; Reactome R-MMU-981684; Reactome R-RNO-981684; Reactome R-CFA-981684; Reactome R-BTA-981684; Reactome R-SSC-981684; Reactome R-GGA-981684. Derived from a Reactome Complex. Here is Reactomes nested structure for this complex: (2xP01024, P08174). Reactome uses a nested structure for complexes, which cannot be fully represented in SBML Level 3 Version 1 core
- CD19:CD81 [plasma membrane]: symbol species_8853249; Reactome R-HSA-8853249; Reactome R-MMU-8853249; Reactome R-RNO-8853249; Reactome R-CFA-8853249; Reactome R-BTA-8853249; Reactome R-SSC-8853249. Derived from a Reactome Complex. Here is Reactomes nested structure for this complex: (P15391, P60033). Reactome uses a nested structure for complexes, which cannot be fully represented in SBML Level 3 Version 1 core
- Cell surface:C3b:Bb [plasma membrane]: symbol species_173749; Reactome R-HSA-173749; Reactome R-MMU-173749; Reactome R-CFA-173749; Reactome R-BTA-173749; Reactome R-SSC-173749; Reactome R-DRE-173749; Reactome R-XTR-173749. Derived from a Reactome Complex. Here is Reactomes nested structure for this complex: (2xP01024, P00751). Reactome uses a nested structure for complexes, which cannot be fully represented in SBML Level 3 Version 1 core
- C6 [extracellular region]: symbol species_173706; Reactome R-HSA-173706; Reactome R-MMU-173706; Reactome R-RNO-173706; Reactome R-CFA-173706; Reactome R-BTA-173706; Reactome R-SSC-173706; Reactome R-DRE-173706; Reactome R-XTR-173706. Derived from a Reactome EntityWithAccessionedSequence. This is a protein
- Antigen:IgG:C1Q:2x Activated C1R:2xC1S [plasma membrane]: symbol species_173619; Reactome R-HSA-173619; Reactome R-MMU-173619; Reactome R-RNO-173619; Reactome R-CFA-173619; Reactome R-BTA-173619; Reactome R-SSC-173619; Reactome R-DRE-173619; Reactome R-XTR-173619. Derived from a Reactome Complex. Here is Reactomes nested structure for this complex: (2xA0A0C4DH73, 2xP04433, 2xP06312, 2xP01860, 2xP01742, 2xQ5NV83, 2xA0M8Q6, 2xP01780, 2xP01593, 2xP01768, 2xP01717, 2xQ5NV84, 2xP01861, 2xA2KUC3, 2xP01714, 4xP23083, 2xQ5NV61, 2xP01817, 2xP01772, 2xA0A075B6P5, 2xA2NXD2, 2xP04211, 2xP0CF74, 6xP02747, 2xP01767, 6xP02746, 2xP01602, 2xQ5NV79, 2xP09871, 2xQ5NV86, 2xP01611, 2xQ5NV92, 2xP06310, 2xQ5NV69, 2xP04432, 2xP01743, 2xQ5NV87, 2xQ5NV66, 2xP01709, 2xQ5NV89, 2xP01599, 2xP01721, 2xA0A075B6S6, 2xA2NJV5, 2xP01859, 2xP01762, 2xP01824, 2xP01615, 2xP01614, 2xP01834, 2
- CR1:C3b [plasma membrane]: symbol species_981635; Reactome R-HSA-981635; Reactome R-MMU-981635; Reactome R-RNO-981635; Reactome R-CFA-981635; Reactome R-SSC-981635; Reactome R-DRE-981635; Reactome R-XTR-981635; Reactome R-GGA-981635. Derived from a Reactome Complex. Here is Reactomes nested structure for this complex: (2xP01024, P17927). Reactome uses a nested structure for complexes, which cannot be fully represented in SBML Level 3 Version 1 core
- C5b:C6:C7:C8 [plasma membrane]: symbol species_173722; Reactome R-HSA-173722; Reactome R-MMU-173722; Reactome R-RNO-173722; Reactome R-CFA-173722; Reactome R-BTA-173722; Reactome R-SSC-173722; Reactome R-DRE-173722; Reactome R-XTR-173722. Derived from a Reactome Complex. Here is Reactomes nested structure for this complex: (P07358, P07357, P07360, 2xP01031, P10643, P13671). Reactome uses a nested structure for complexes, which cannot be fully represented in SBML Level 3 Version 1 core
- Cell surface:C4b [plasma membrane]: symbol species_981716; Reactome R-HSA-981716; Reactome R-MMU-981716; Reactome R-RNO-981716; Reactome R-CFA-981716; Reactome R-BTA-981716; Reactome R-SSC-981716; Reactome R-DRE-981716; Reactome R-XTR-981716. Derived from a Reactome Complex. Here is Reactomes nested structure for this complex: (3xP0C0L5, 3xP0C0L4). Reactome uses a nested structure for complexes, which cannot be fully represented in SBML Level 3 Version 1 core
- C5b:C6:C7, C8, C9 [extracellular region]: symbol species_8852568; Reactome R-HSA-8852568; Reactome R-MMU-8852568; Reactome R-RNO-8852568; Reactome R-CFA-8852568; Reactome R-BTA-8852568; Reactome R-SSC-8852568; Reactome R-DRE-8852568; Reactome R-XTR-8852568. Derived from a Reactome DefinedSet. This is a list of alternative entities, any of which can perform the given function
- CD46:Cell surface:C3b [plasma membrane]: symbol species_981623; Reactome R-HSA-981623; Reactome R-MMU-981623; Reactome R-RNO-981623; Reactome R-CFA-981623; Reactome R-BTA-981623; Reactome R-SSC-981623; Reactome R-DRE-981623; Reactome R-XTR-981623. Derived from a Reactome Complex. Here is Reactomes nested structure for this complex: (2xP01024, P15529). Reactome uses a nested structure for complexes, which cannot be fully represented in SBML Level 3 Version 1 core
- C5:C5 inhibitors [extracellular region]: symbol species_9691604; Reactome R-HSA-9691604; Reactome R-MMU-9691604; Reactome R-CFA-9691604; Reactome R-BTA-9691604; Reactome R-SSC-9691604; Reactome R-DRE-9691604; Reactome R-XTR-9691604; Reactome R-GGA-9691604. Derived from a Reactome Complex. Here is Reactomes nested structure for this complex: (10404, 10168, 6884, 8711, 2xP01031). Reactome uses a nested structure for complexes, which cannot be fully represented in SBML Level 3 Version 1 core
- Host cell surface [plasma membrane]: symbol species_1006146; Reactome R-ALL-1006146; CHEBI:24505; CHEBI:28879. Derived from a Reactome Complex. Here is Reactomes nested structure for this complex: (24505, 28879). Reactome uses a nested structure for complexes, which cannot be fully represented in SBML Level 3 Version 1 core
- FCN2 ligands:FCN2 dodecamer:MASP1 dimer:MASP2-1 dimer:4xCa2+ [plasma membrane]: symbol species_2855065; Reactome R-HSA-2855065; CHEBI:28009; CHEBI:28640; CHEBI:40356; CHEBI:37671; CHEBI:29108; Reactome R-MMU-2855065; Reactome R-RNO-2855065. Derived from a Reactome Complex. Here is Reactomes nested structure for this complex: (12xQ15485, 28009, 28640, 2xO00187, 2xP48740, 40356, 37671, 4x29108). Reactome uses a nested structure for complexes, which cannot be fully represented in SBML Level 3 Version 1 core
- Cell surface:FH,FHR3:C3b [plasma membrane]: symbol species_977596; Reactome R-HSA-977596; Reactome R-MMU-977596; Reactome R-RNO-977596; Reactome R-CFA-977596; Reactome R-BTA-977596; Reactome R-SSC-977596; Reactome R-DRE-977596; Reactome R-XTR-977596. Derived from a Reactome Complex. Here is Reactomes nested structure for this complex: (2xP01024, Q02985, P08603). Reactome uses a nested structure for complexes, which cannot be fully represented in SBML Level 3 Version 1 core
- CD55 [plasma membrane]: symbol species_982830; Reactome R-HSA-982830; Reactome R-MMU-982830; Reactome R-RNO-982830; Reactome R-CFA-982830; Reactome R-BTA-982830; Reactome R-SSC-982830; Reactome R-GGA-982830; Reactome R-DME-982830. Derived from a Reactome EntityWithAccessionedSequence. This is a protein
- C3AR1:C3a [plasma membrane]: symbol species_444688; Reactome R-HSA-444688; Reactome R-MMU-444688; Reactome R-RNO-444688; Reactome R-CFA-444688; Reactome R-BTA-444688; Reactome R-DRE-444688; Reactome R-XTR-444688; Reactome R-GGA-444688. Derived from a Reactome Complex. Here is Reactomes nested structure for this complex: (P01024, Q16581). Reactome uses a nested structure for complexes, which cannot be fully represented in SBML Level 3 Version 1 core
- CFB(26-764) [extracellular region]: symbol species_173738; Reactome R-HSA-173738; Reactome R-MMU-173738; Reactome R-CFA-173738; Reactome R-BTA-173738; Reactome R-SSC-173738; Reactome R-DRE-173738; Reactome R-XTR-173738. Derived from a Reactome EntityWithAccessionedSequence. This is a protein
- C4c, C3f [extracellular region]: symbol species_977621; Reactome R-HSA-977621; Reactome R-MMU-977621; Reactome R-RNO-977621; Reactome R-CFA-977621; Reactome R-BTA-977621; Reactome R-SSC-977621; Reactome R-DRE-977621; Reactome R-XTR-977621. Derived from a Reactome DefinedSet. This is a list of alternative entities, any of which can perform the given function
- SERPING1 [extracellular region]: symbol species_158296; Reactome R-HSA-158296; Reactome R-MMU-158296; Reactome R-RNO-158296; Reactome R-CFA-158296; Reactome R-BTA-158296; Reactome R-SSC-158296; Reactome R-DRE-158296; Reactome R-XTR-158296. Derived from a Reactome EntityWithAccessionedSequence. This is a protein
- MBL2,FCN:activated MASPs:carbohydrate patterns [plasma membrane]: symbol species_3266545; Reactome R-HSA-3266545; CHEBI:28009; CHEBI:28640; CHEBI:28847; CHEBI:37671; CHEBI:40356; CHEBI:29108; CHEBI:28879. Derived from a Reactome DefinedSet. This is a list of alternative entities, any of which can perform the given function
- C3 convertases [plasma membrane]: symbol species_173750; Reactome R-HSA-173750; Reactome R-MMU-173750; Reactome R-RNO-173750; Reactome R-CFA-173750; Reactome R-BTA-173750; Reactome R-SSC-173750; Reactome R-DRE-173750; Reactome R-XTR-173750. Derived from a Reactome DefinedSet. This is a list of alternative entities, any of which can perform the given function
- C5b:C6 [extracellular region]: symbol species_173711; Reactome R-HSA-173711; Reactome R-MMU-173711; Reactome R-CFA-173711; Reactome R-BTA-173711; Reactome R-SSC-173711; Reactome R-DRE-173711; Reactome R-XTR-173711; Reactome R-GGA-173711. Derived from a Reactome Complex. Here is Reactomes nested structure for this complex: (2xP01031, P13671). Reactome uses a nested structure for complexes, which cannot be fully represented in SBML Level 3 Version 1 core
- C3a [extracellular region]: symbol species_166828; Reactome R-HSA-166828; Reactome R-MMU-166828; Reactome R-RNO-166828; Reactome R-CFA-166828; Reactome R-BTA-166828; Reactome R-SSC-166828; Reactome R-DRE-166828; Reactome R-XTR-166828. Derived from a Reactome EntityWithAccessionedSequence. This is a protein
- FCN1 ligands:FCN1 dodecamer:MASP1 dimer:MASP2-1 dimer:4xCa2+ [plasma membrane]: symbol species_2855134; Reactome R-HSA-2855134; CHEBI:28009; CHEBI:28879; CHEBI:40356; CHEBI:29108; Reactome R-MMU-2855134; Reactome R-RNO-2855134; Reactome R-CFA-2855134. Derived from a Reactome Complex. Here is Reactomes nested structure for this complex: (28009, 12xO00602, 2xO00187, 2xP48740, 28879, 40356, 4x29108). Reactome uses a nested structure for complexes, which cannot be fully represented in SBML Level 3 Version 1 core
- C5AR2 ligands [extracellular region]: symbol species_964782; Reactome R-HSA-964782; Reactome R-MMU-964782; Reactome R-CFA-964782; Reactome R-BTA-964782; Reactome R-SSC-964782; Reactome R-DRE-964782; Reactome R-XTR-964782; Reactome R-GGA-964782. Derived from a Reactome CandidateSet. A list of entities, one or more of which might perform the given function
- C4 activators [plasma membrane]: symbol species_166763; Reactome R-HSA-166763; CHEBI:28640; CHEBI:29108; CHEBI:28847; CHEBI:28879; CHEBI:28009; CHEBI:37671; CHEBI:40356. Derived from a Reactome DefinedSet. This is a list of alternative entities, any of which can perform the given function
- C5b:C6:C7 [plasma membrane]: symbol species_173719; Reactome R-HSA-173719; Reactome R-MMU-173708; Reactome R-CFA-173708; Reactome R-BTA-173708; Reactome R-SSC-173708; Reactome R-DRE-173708; Reactome R-XTR-173708; Reactome R-GGA-173708. Derived from a Reactome Complex. Here is Reactomes nested structure for this complex: (2xP01031, P10643, P13671). Reactome uses a nested structure for complexes, which cannot be fully represented in SBML Level 3 Version 1 core
- CR2 [plasma membrane]: symbol species_197936; Reactome R-HSA-197936; Reactome R-MMU-197936; Reactome R-RNO-197936; Reactome R-CFA-197936; Reactome R-BTA-197936; Reactome R-SSC-197936; Reactome R-DRE-197936; Reactome R-DRE-197936-2. Derived from a Reactome EntityWithAccessionedSequence. This is a protein
- C4d, iC3b [plasma membrane]: symbol species_977624; Reactome R-HSA-977624; Reactome R-MMU-977624; Reactome R-RNO-977624; Reactome R-CFA-977624; Reactome R-BTA-977624; Reactome R-SSC-977624; Reactome R-DRE-977624; Reactome R-XTR-977624. Derived from a Reactome DefinedSet. This is a list of alternative entities, any of which can perform the given function